RHEA:79723: 1-diphospho-1D-myo-inositol 2,3,4,5,6-pentakisphosphate + H2O = 1D-myo-inositol hexakisphosphate + phosphate + H(+)

Left side:
- 1-diphospho-1D-myo-inositol 2,3,4,5,6-pentakisphosphate [1-diphospho-1D-myo-inositol 2,3,4,5,6-pentakisphosphate(13−)]: CHEBI:74946; formula C6H6O27P7, charge -13; SMILES O=P([O-])([O-])O[C@@H]1[C@@H](OP(=O)([O-])[O-])[C@@H](OP(=O)([O-])[O-])[C@@H](OP(=O)([O-])OP(=O)([O-])[O-])[C@H](OP(=O)([O-])[O-])[C@H]1OP(=O)([O-])[O-]
- H2O [water]: CHEBI:15377; formula H2O, charge 0; SMILES O
Right side:
- 1D-myo-inositol hexakisphosphate [myo-inositol hexakisphosphate(12−)]: CHEBI:58130; formula C6H6O24P6, charge -12; SMILES O=P([O-])([O-])O[C@H]1[C@H](OP(=O)([O-])[O-])[C@@H](OP(=O)([O-])[O-])[C@H](OP(=O)([O-])[O-])[C@@H](OP(=O)([O-])[O-])[C@H]1OP(=O)([O-])[O-]
- phosphate [hydrogenphosphate]: CHEBI:43474; formula HO4P, charge -2; SMILES O=P([O-])([O-])O
- H(+) [hydron]: CHEBI:15378; formula H, charge 1; SMILES [H+]
Reaction SMILES (left to right): O=P([O-])([O-])O[C@@H]1[C@@H](OP(=O)([O-])[O-])[C@@H](OP(=O)([O-])[O-])[C@@H](OP(=O)([O-])OP(=O)([O-])[O-])[C@H](OP(=O)([O-])[O-])[C@H]1OP(=O)([O-])[O-].[H]O[H]>>O=P([O-])([O-])O[C@H]1[C@H](OP(=O)([O-])[O-])[C@@H](OP(=O)([O-])[O-])[C@H](OP(=O)([O-])[O-])[C@@H](OP(=O)([O-])[O-])[C@H]1OP(=O)([O-])[O-].O=P([O-])([O-])O.[H+]
Status: approved, chemically balanced.
Cross-references: MetaCyc RXN-10977

Enzymes curated in Swiss-Prot (1 proteins, 1 organisms):
- Schizosaccharomyces pombe (strain 972 / ATCC 24843) (Fission yeast): siw14, Inositol diphosphatase siw14 (Q9UUF3; physiological direction left-to-right; experimental; PMID:37772819)

Literature: PMID:37772819
